Curated chemical-gene interactions, Comparative Toxicogenomics Database
Organism: Homo sapiens

The compound results in decreased activity of protein:
- PARP1 (PMID 25517228)

Interactions in context:
- [the compound co-treated with Tretinoin] results in decreased expression of BCL2 protein (PMID 10713328)
- the compound inhibits the reaction [lipopolysaccharide, E coli O55-B5 results in increased secretion of and results in increased acetylation of HMGB1 protein] (PMID 25517228)
- the compound inhibits the reaction [lipopolysaccharide, E coli O55-B5 results in increased secretion of HMGB1 protein] (PMID 25517228)
- the compound inhibits the reaction [lipopolysaccharide, E coli O55-B5 promotes the reaction [PARP1 protein binds to SIRT1 protein]] (PMID 25517228)
- the compound inhibits the reaction [lipopolysaccharide, E coli O55-B5 results in decreased activity of SIRT1 protein] (PMID 25517228)
- Niacinamide inhibits the reaction [the compound inhibits the reaction [lipopolysaccharide, E coli O55-B5 results in decreased activity of SIRT1 protein]] (PMID 25517228)

Effects on cell and tissue processes:
- [the compound co-treated with Tretinoin] results in increased apoptotic DNA fragmentation, in Neutrophils (PMID 10713328)
- [the compound co-treated with Tretinoin] results in increased apoptotic process, in Neutrophils (PMID 10713328)
- the compound inhibits the reaction [anhydrovitamin A results in increased cell death], in Jurkat Cells (PMID 18676402)
- the compound inhibits the reaction [Tretinoin results in increased cell differentiation], in Neutrophils (PMID 10713328)
- the compound inhibits the reaction [lipopolysaccharide, E coli O55-B5 results in decreased histone deacetylase activity], in THP-1 Cells (PMID 25517228)

Compound: 1,5-dihydroxyisoquinoline (MeSH C095653)
